MNXR177166: RXN-8303.c

Reaction: 1-18:1-2-16:2-monogalactosyldiacylglycerol = 1-(9Z-octadecenoyl)-2-(7Z,10Z,13Z-hexadecatrienoyl)-3-beta-D-galactosyl-sn-glycerol
Not balanced or not checked.
EC numbers: 1.14.99.-

The same reaction in each source database:
- ModelSEED rxn24779 (RXN-8303.c): 1-(9Z-octadecenoyl)-2-(7Z,10Z-hexadecadienoyl)-3-O-beta-D-galactosyl-sn-glycerol = 2 H+ + 1-(9Z-octadecenoyl)-2-(7Z,10Z,13Z-hexadecatrienoyl)-3-O-beta-D-galactosyl-sn-glycerol
- ModelSEED rxn24780 (RXN-8303.d): 1-(9Z-octadecenoyl)-2-(7Z,10Z-hexadecadienoyl)-3-O-beta-D-galactosyl-sn-glycerol = 2 H+ + 1-(9Z-octadecenoyl)-2-(7Z,10Z,13Z-hexadecatrienoyl)-3-O-beta-D-galactosyl-sn-glycerol
- ModelSEED rxn31813 (RXN-8303; rxn1337_r): 1-(9Z-octadecenoyl)-2-(7Z,10Z-hexadecadienoyl)-3-O-beta-D-galactosyl-sn-glycerol = 2 H+ + 1-(9Z-octadecenoyl)-2-(7Z,10Z,13Z-hexadecatrienoyl)-3-O-beta-D-galactosyl-sn-glycerol
